macrolactin polyketide synthase MlnE
KEGG ortholog K25845
Symbol: mlnE
